Il1a (MGI:MGI:96542)
Organism: Mus musculus
Type: Gene Ontology causal activity model

Annotated activities:
- Il1a has cytokine activity [PMID 23395675]
- PR:000045524 has interleukin-1 receptor binding; input Il1r1 [PMID 23395675]
- PR:000045525 has interleukin-1 receptor binding; input Il1r2 [PMID 23395675]
- Il1a acts causally upstream of or within connective tissue replacement involved in inflammatory response wound healing [PMID 15784728]
- PR:000045524 acts causally upstream of or within positive regulation of interleukin-2 production [PMID 23395675]
- Il1a acts causally upstream of or within interleukin-33 production (occurs in fibroblast; occurs in lung) [PMID 32484881]
- PR:000045524 acts causally upstream of or within interleukin-1-mediated signaling pathway [PMID 23395675]
- Il1a acts causally upstream of or within extrinsic apoptotic signaling pathway in absence of ligand (occurs in oocyte) [PMID 11536012]
- PR:000045524 acts causally upstream of or within inflammatory response [PMID 23395675]
- PR:000045524 acts causally upstream of or within positive regulation of monocyte chemotactic protein-1 production [PMID 23395675]
- PR:000045524 acts causally upstream of or within positive regulation of neutrophil extravasation [PMID 23395675]
- Il1a acts causally upstream of or within positive regulation of transcription by RNA polymerase II (input Il17a) [PMID 19666510]
- Il1a acts causally upstream of or within ectopic germ cell programmed cell death (occurs in oocyte) [PMID 11536012]
- PR:000045524 acts causally upstream of or within positive regulation of interleukin-6 production [PMID 23395675]
Other statements:
- Il1a (located in extracellular region (part of keratinocyte)) [PMID 21148126]
- PR:000045524 (located in extracellular region) [PMID 23395675]
- PR:000045525 (located in cytoplasm) [PMID 23395675]